Possible Homo sapiens genes, matched automatically to the figure's text: SMAD1, SMAD4, USP15, SMURF1, RNF111, HDAC4, SMAD6, SMAD7, STUB1, COPS5, SMAD5, NEDD4, SMAD9, USP4, USP9X, TRIM33, MTOR

Caption: Regulation of the BMP pathway in the musculoskeletal system. In bone, the BMP pathway facilitates bone formation by maintaining a homeostasis between osteoblasts and osteoclasts. In muscle, BMP enhances protein synthesis and prevents protein degradation through activation of the Smad 1/5/8 pathway, thereby contributing to muscle regeneration (Created with BioRender.com.)
Paper: Insights into the bone morphogenetic protein signaling in musculoskeletal disorders: Mechanisms and crosstalk. Bo Chen, et al. J Orthop Translat. 2025 May;52(NA). PMC12145526, F2
Pathway figure: The BMP pathway in the musculoskeletal system
